MNXR189476: carvone reductase

Reaction: (1R,4R)-dihydrocarvone (MNXM1105054) + A (MNXM35) = AH2 (MNXM1105763) + (R)-carvone (MNXM1370994)
Not balanced or not checked.
Compounds:
- (1R,4R)-dihydrocarvone (MNXM1105054; chebi:154), C10H16O, charge 0, SMILES C=C(C)[C@@H]1CC[C@@H](C)C(=O)C1
- A (MNXM35; chebi:13193), H4*, charge 0, SMILES [H][*]([H])([H])[H]
- AH2 (MNXM1105763; chebi:17499), H4*, charge 0, SMILES [H][*]([H])([H])[H]
- (R)-carvone (MNXM1370994; chebi:15400), C10H14O, charge 0, SMILES C=C(C)[C@@H]1CC=C(C)C(=O)C1
EC numbers: 1.3.99.25 (carvone reductase)

The same reaction in each source database:
- Rhea 32423: (1R,4R)-dihydrocarvone + A = (R)-carvone + AH2
